Decrease (loss of) fetal male germ cells
Key event 1890, AOP-Wiki

Level of organisation: Cellular
Upstream events: Increased premature meiotic initiation in fetal male germ cells
Downstream events: Decrease, Sperm count
Taxa (evidence): human, mouse, rat (moderate)
Life stages: Fetal (high)
Sex: Male (high)

Part of:
- Inhibition of CYP26B1 activity in fetal testis leading to reduced fertility (AOP 400, as key event)

How it works:
Male germ cell apoptosis in the fetal testis
In the fetal testis, apoptosis of XY germ cells (pro-spermatogonia) takes place early during gonad differentiation (Coucouvanis et al, 1993; Nguyen et al, 2020; Rucker 3rd et al, 2000; Wang et al, 1998) and is required to adjust overall germ cell numbers to Sertoli cells within the testis cords (Aitken et al, 2011). Later in development, spermatogonia that have been damaged by, for instance by chemical exposures, are also eliminated by apoptosis (Aitken et al, 2011; Wang et al, 2007). Hence, the process of germ cell apoptosis in integral to reproductive development and a failure to eliminate damaged and excess spermatogonia can result in sterility (Knudson et al, 1995; Rodriguez et al, 1997). Nonetheless, it stands to reason that abnormally high levels of apoptosis during fetal life will result in a smaller spermatogonial stem cell pool, and that this will likely result in diminished reproductive potential (Aitken et al, 2011).
Fetal germ cell loss as Key Event
Although it is normal that a large number of pro-spermatogonia are eliminated by apoptosis during development, excessive loss during the prenatal period would be expected to have a direct consequence for fertility later in life. If all or the majority of pro-spermatogoia are lost, the spermatogonial stem cell pool will be either depleted and/or be of lower quality, and therefore the efficiency of spermatogenesis in the adult testis will be compromised. Hence, loss of germ cells during fetal life, in excess of what is normally ‘programmed’, would be expected to negatively impact adult fertility. It is relevant that spermatogenesis is relatively robust in rodents, compared with humans; in the latter, the number of sperm per ejaculate is only 2 – 4 fold higher than the number at which fertility is significantly reduced (Rahban & Nef, 2020; Working, 1988).

How it is measured or detected:
Apoptosis is most routinely detected by DNA ladder assay, TUNEL assay or Comet assay (Majtnerová & Roušar, 2018).
Terminal deoxynucleotidyl transferase dUTP nick end labeling (TUNEL) assay, which detects apoptotic DNA fragmentations (Gorczyca et al, 1992) is available commercially from numerous companies using various staining technologies.
DNA laddering can be used to measure apoptosis at later stages only and is used to detect apoptosis of many cells, as it involves separation of DNA by agarose gel electrophoresis (Gong et al, 1994).
Comet assay, or single cell gel electrophoresis assay, can detect DNA damage at single-cell resolution (Singh et al, 1988). The alkaline Comet Assay is part of OECD Test Guideline 489 (OECD, 2016).
Direct measurements of total germ cell number in animal models can be performed with using various probes and antibodies to germ cell markers that are commercially available and reporter assays using germ cell specific promoter elements driving expression of reporter proteins. These reporter assays can detect the presence of germ cells in a quantitative manner. Examples include reporter mouse line OG2 (Szabó et al, 2002).

Taxonomic applicability:
Fetal male germ cells must enter cell cycle quiescence during fetal life (McLaren, 2001). This process is conserved between mice, rats and humans (Francavilla et al, 1990)

References:
Aitken RJ, Findlay JK, Hutt KJ, Kerr JB (2011) Apoptosis in the germ line. Reproduction 141: 139-150
Coucouvanis EC, Sherwood SW, Carswell-Crumpton C, Spack EG, Jones PP (1993) Evidence that the mechanism of prenatal germ cell death in the mouse is apoptosis. Exp Cell Res 209: 238-247
Cupp AS, Dufour JM, Kim G, Skinner MK, Kim KH (1999) Action of retinoids on embryonic and early postnatal testis development. Endocrinology 140: 2343-2352
Francavilla S, Cordeschi G, Properzi G, Concordia N, Cappa F, Pozzi V (1990) Ultrastructure of fetal human gonad before sexual differentiation and during early testicular and ovarian development. J Submicrosc Cytol Pathol 22: 389-400
Gong J, Traganos F, Darzynkiewicz Z (1994) A selective procedure for DNA extraction from apoptotic cells applicable for gel electrophoresis and flow cytometry. Anal Biochem 218: 314-319
Gorczyca W, Bruno S, Darzynkiewicz R, Gong J, Darzynkiewicz Z (1992) DNA strand breaks occurring during apoptosis - their early insitu detection by the terminal deoxynucleotidyl transferase and nick translation assays and prevention by serine protease inhibitors. Int J Oncol 1: 639-648
Jørgensen A, Nielsen JE, Perlman S, Lundvall L, Mitchell RT, Juul A, Rajpert-De Meyts E (2015) Ex vivo culture of human fetal gonads: manipulation of meiosis signalling by retinoic acid treatment disrupts testis development. Hum Reprod 30: 2351-2363
Knudson CM, Tung KS, Tourtellotte WG, Brown GA, Korsmeyer SJ (1995) Bax-deficient mice with lymphoid hyperplasia and male germ cell death. Science 270: 96-99
Livera G, Rouiller-Fabre V, Durand P, Habert R (2000) Multiple effects of retinoids on the development of Sertoli, germ, and Leydig cells of fetal and neonatal rat testis in culture. Biol Reprod 62: 1303-1314
MacLean G, Li H, Metzger D, Chambon P, Petkovich M (2007) Apoptotic extinction of germ cells in testes of Cyp26b1 knockout mice. Endocrinology 148: 4560-4567
Majtnerová P, Roušar T (2018) An overview of apoptosis assays detecting DNA fragmentation. Mol Biol Rep 45: 1469-1478
Marinos E, Kulukussa M, Zotos A, Kittas C (1995) Retinoic acid affects basement membrane formation of the seminiferous cords in 14-day male rat gonads in vitro. Differentiation 59: 87-94
McLaren A (2001) Mammalian germ cells: birth, sex, and immortality. Cell Struct Funct 26: 119-122
Nguyen DH, Soygur B, Peng SP, Malki S, Hu G, Laird DJ (2020) Apoptosis in the fetal testis eliminates developmentally defective germ cell clones. Nat Cell Biol 22: 1423-1435
OECD. (2016) Test No. 489: In Vivo Mammalian Alkaline Comet Assay. OECD Guidelines for the Testing of Chemicals, Section 4. OECD Publishing, Paris.
Rahban R, Nef S (2020) Regional difference in semen quality of young men: a review on the implication of environmental and lifestyle factors during fetal life and adulthood. Basic Clin Androl 30: 16
Rodriguez I, Ody C, Araki K, Garcia I, Vassalli P (1997) An early and massive wave of germinal cell apoptosis is required for the development of functional spermatogenesis. EMBO J 16: 2262-2270
Rucker 3rd EB, Dierisseau P, Wagner KU, Garrett L, Wynshaw-Boris A, Flaws JA, Hennighausen L (2000) Bcl-x and Bax regulate mouse primordial germ cell survival and apoptosis during embryogenesis. Mol Endocrinol 14: 1038-1052
Ryu JY, Whang J, Park H, Im JY, Kim J, Ahn MY, Lee J, Kim HS, Lee BM, Yoo SD, Kwack SJ, Oh JH, Park KL, Han SY, Kim SH (2007) Di(2-ethylhexyl) phthalate induces apoptosis through peroxisome proliferators-activated receptor-gamma and ERK 1/2 activation in testis of Sprague-Dawley rats. J Toxicol Environ Health A 70: 1296-1303
Singh NP, McCoy MT, Tice RR, Schneider EL (1988) A simple technique for quantitation of low levels of DNA damage in individual cells. Exp Cell Res 175: 184-191
Szabó PE, Hübner K, Schöler H, Mann JR (2002) Allele-specific expression of imprinted genes in mouse migratory primordial germ cells. Mech Dev 115: 157-160
Trautmann E, Guerquin MJ, Duquenne C, Lahaye JB, Habert R, Livera G (2008) Retinoic acid prevents germ cell mitotic arrest in mouse fetal testes. Cell Cycle 7: 656-664
Wang C, Cui YG, Wang XH, Jia Y, Hikim AS, Lue YH, Tong JS, Qian LX, Sha JH, Zhou ZM, Hull L, Leung A, Swerdloff RS (2007) transient scrotal hyperthermia and levonorgestrel enhance testosterone-induced spermatogenesis suppression in men through increased germ cell apoptosis. J Clin Endocrinol Metab 92: 3292-3304
Wang RA, Nakane PK, Koji T (1998) Autonomous cell death of mouse male germ cells during fetal and postnatal period. Biol Reprod 58: 1250-1256
Working PK (1988) Male reproductive toxicology: comparison of the human to animal models. Environ Health Perspect 77: 37-44